6-(Adenylyl)-5'-guanylate + L-Cysteine <=> 6-(L-Cystein-S-yl)-6-deoxy-5'-guanylate + AMP
KEGG reaction R13694

[Equation]
6-(Adenylyl)-5'-guanylate + L-Cysteine <=> 6-(L-Cystein-S-yl)-6-deoxy-5'-guanylate + AMP

[Enzymes]
* guanine nucleotide---L-cysteine ligase (EC 6.2.2.4)

[Comment]
* the second step of two-step reaction (see R13695, R13693+R13694)
